Organism: Homo sapiens
Location: Cell membrane; Multi-pass membrane protein
General function: Involved in G-protein coupled receptor protein signaling pathway
Specific function: Receptor for a C-C type chemokine. Binds to MIP-3- alpha/LARC and subsequently transduces a signal by increasing the intracellular calcium ions level
Domains: 7tm_1 (PF00001)

Associated metabolites:
Calcium

Gene Ontology:
Component: cell part; membrane part; intrinsic to membrane; integral to membrane
Function: molecular transducer activity; signal transducer activity; receptor activity; peptide receptor activity; peptide receptor activity, g-protein coupled; g-protein chemoattractant receptor activity; chemokine receptor activity; c-c chemokine receptor activity
Process: signaling; signaling pathway; cell surface receptor linked signaling pathway; g-protein coupled receptor protein signaling pathway

References:
PMID 14574404, PMID 15489334, PMID 9169459, PMID 8886020, PMID 9070937

Protein: C-C chemokine receptor type 6 (gene CCR6, UniProt P51684, HMDBP07579, locus 6q27); also called C-C CKR-6, CC-CKR-6, CCR-6, CD196 antigen, CKR-L3, Chemokine receptor-like 3, DRY6, G-protein coupled receptor 29, GPR-CY4, GPRCY4, LARC receptor